EC 4.1.1.7: benzoylformate decarboxylase (BRENDA) (part 3 of 5)
Reaction: phenylglyoxylate = benzaldehyde + CO2

KM (continued):
- 1.5 mM for benzylformate (mutant enzyme T377L/A460Y, in 100 mM potassium phosphate buffer (pH 6.0), at 30°C); Pseudomonas putida [Yep 2009]
- 1.5 mM for phenylglyoxylate (pH and temperature not specified in the publication, mutant H70A); Pseudomonas putida [Andrews 2013]
- 1.54 mM for benzoylformate (mutant enzyme A460G, in potassium phosphate buffer (pH 6.5, 50 mM)); Pseudomonas putida [Gocke 2008]
- 1.68 mM for benzoylformate (pH 7.0, mutant enzyme H281A); Pseudomonas putida [Polovnikova 2003]
- 1.9 mM for benzoylformate (mutant enzyme H70A); Pseudomonas putida [Knoll 2006]
- 1.92 mM for benzoylformate (pH 7.0, mutant enzyme H70A); Pseudomonas putida [Polovnikova 2003]
- 11 mM for 2-oxopentanoate (wild type enzyme, at pH 6.0 and 30°C); Pseudomonas putida [Andrews 2016]
- 15 mM for benzoylformate (mutant enzyme I466A, at pH 6.0 and 30°C); Mycolicibacterium smegmatis [Andrews 2015]
- 18.3 mM for 2-oxobutanoic acid (pH 6.0, 30°C, mutant enzyme A460I); Pseudomonas putida [Siegert 2005]
- 19.4 mM for benzaldehyde (free mutant enzyme A460I/F464I, in 50 mM phosphate buffer at pH 7.5 and 20°C); Pseudomonas putida [Peper 2011]
- 2 mM for pyruvate (mutant enzyme T377L/A460Y, in 100 mM potassium phosphate buffer (pH 6.0), at 30°C); Pseudomonas putida [Yep 2009]
- 2-3 mM for benzoylformate (wild type enzyme, at pH 6.0 and 30°C); Mycolicibacterium smegmatis [Andrews 2015]
- 2.3 mM for benzoylformate (mutant enzyme F464I); Pseudomonas putida [Knoll 2006]
- 2.3 mM for benzoylformate (pH 6.0, 30°C, mutant enzyme F464I); Pseudomonas putida [Siegert 2005]
- 2.9 mM for benzoylformate (mutant enzyme H281N in 100 mM potassium phosphate buffer (pH 6.0), at 30°C); Pseudomonas putida [Yep 2008]
- 21 mM for 2-Oxohexanoate (wild type enzyme, at pH 6.0 and 30°C); Mycolicibacterium smegmatis [Andrews 2015]
- 21 mM for 4-methylthio-2-oxobutanoate (wild type enzyme, at pH 6.0 and 30°C); Mycolicibacterium smegmatis [Andrews 2015]
- 21 mM for pyruvate (mutant enzyme A460Y, in 100 mM potassium phosphate buffer (pH 6.0), at 30°C); Pseudomonas putida [Yep 2009]
- 3.4 mM for 2-oxo-4-methylpentanoic acid (pH 6.0, 30°C, mutant enzyme A460I); Pseudomonas putida [Siegert 2005]
- 310 mM for acetaldehyde (pH 7.0); Pseudomonas putida [Iding 2000]
- 4.1 mM for 2-ketohexanoate (wild type enzyme, in 100 mM potassium phosphate buffer (pH 6.0), at 30°C); Pseudomonas putida [Yep 2009]
- 4.1 mM for 2-oxobutanoate (wild type enzyme, at pH 6.0 and 30°C); Pseudomonas putida [Andrews 2016]
- 4.1 mM for 2-oxohexanoic acid (pH 6.0, 30°C, wild-type enzyme); Pseudomonas putida [Siegert 2005]
- 4.3 mM for 2-ketobutanoate (mutant enzyme T377L, in 100 mM potassium phosphate buffer (pH 6.0), at 30°C); Pseudomonas putida [Yep 2009]
- 4.5 mM for benzoylformate (mutant enzyme S26A); Pseudomonas putida [Knoll 2006]
- 4.8 mM for pyruvate (mutant enzyme T377L, in 100 mM potassium phosphate buffer (pH 6.0), at 30°C); Pseudomonas putida [Yep 2009]
- 5.3 mM for 2-Oxohexanoate (wild type enzyme, at pH 6.0 and 30°C); Pseudomonas putida [Andrews 2016]
- 51.9 mM for benzaldehyde (immobilized mutant enzyme A460I/F464I, in 50 mM phosphate buffer at pH 7.5 and 20°C); Pseudomonas putida [Peper 2011]
- 515.9 mM for acetaldehyde (immobilized mutant enzyme A460I/F464I, in 50 mM phosphate buffer at pH 7.5 and 20°C); Pseudomonas putida [Peper 2011]
- 6 mM for 2-ketopentanoate (wild type enzyme, in 100 mM potassium phosphate buffer (pH 6.0), at 30°C); Pseudomonas putida [Yep 2009]
- 6 mM for 2-oxopentanoic acid (pH 6.0, 30°C, wild-type enzyme); Pseudomonas putida [Siegert 2005]
- 62 mM for (R)-2-hydroxy-1-phenylpropanone (at pH 7.5 and 30°C); Pseudomonas putida [Berheide 2015]
- 62 mM for (S)-2-hydroxy-1-phenylpropanone (at pH 7.5 and 30°C); Pseudomonas putida [Berheide 2015]
- 7.5 mM for 2-ketobutanoate (wild type enzyme, in 100 mM potassium phosphate buffer (pH 6.0), at 30°C); Pseudomonas putida [Yep 2009]
- 7.8 mM for benzoylformate (mutant enzyme S26A, in 100 mM potassium phosphate buffer (pH 6.0), at 30°C); Pseudomonas putida [Yep 2008]
- 7.8 mM for phenylglyoxylate (pH and temperature not specified in the publication, mutant S26A); Pseudomonas putida [Andrews 2013]
- 77 mM for benzaldehyde (pH 7.0); Pseudomonas putida [Iding 2000]
- 775 mM for acetaldehyde (free mutant enzyme A460I/F464I, in 50 mM phosphate buffer at pH 7.5 and 20°C); Pseudomonas putida [Peper 2011]
- 8.62 mM for benzoylformate (pH 7.0, mutant enzyme S26A); Pseudomonas putida [Polovnikova 2003]
- 9.6 mM for 2-oxo-4-methylpentanoic acid (pH 6.0, 30°C, wild-type enzyme); Pseudomonas putida [Siegert 2005]
- 9.6 mM for 4-methyl-2-oxopentanoate (wild type enzyme, at pH 6.0 and 30°C); Pseudomonas putida [Andrews 2016]

kcat:
- 0.05 s-1 for p-nitro-benzoylformate (at 25°C); Pseudomonas putida [Bruning 2009]
- 0.07 s-1 for benzoylformate (pH 7.0, mutant enzyme H70A); Pseudomonas putida [Polovnikova 2003]
- 0.46 s-1 for benzoylformate (mutant enzyme H70A, in 100 mM potassium phosphate buffer (pH 6.0), at 30°C); Pseudomonas putida [Yep 2008]
- 0.46 s-1 for phenylglyoxylate (pH and temperature not specified in the publication, mutant H70A); Pseudomonas putida [Andrews 2013]
- 0.81 s-1 for 2-ketopentanoate (mutant enzyme T377L/A460Y, in 100 mM potassium phosphate buffer (pH 6.0), at 30°C); Pseudomonas putida [Yep 2009]
- 1.1 s-1 for 2-ketohexanoate (mutant enzyme T377L, in 100 mM potassium phosphate buffer (pH 6.0), at 30°C); Pseudomonas putida [Yep 2009]
- 1.1 s-1 for 2-oxopentanoate (mutant enzyme T377L/A460Y, at pH 6.0 and 30°C); Pseudomonas putida [Andrews 2016]
- 1.2 s-1 for 2-ketohexanoate (mutant enzyme T377L/A460Y, in 100 mM potassium phosphate buffer (pH 6.0), at 30°C); Pseudomonas putida [Yep 2009]
- 1.4 s-1 for pyruvate (mutant enzyme A460Y, in 100 mM potassium phosphate buffer (pH 6.0), at 30°C); Pseudomonas putida [Yep 2009]
- 1.41 s-1 for benzoylformate (pH 7.0, mutant enzyme H281A); Pseudomonas putida [Polovnikova 2003]
- 1.7 s-1 for benzylformate (mutant enzyme A460Y, in 100 mM potassium phosphate buffer (pH 6.0), at 30°C); Pseudomonas putida [Yep 2009]
- 11 s-1 for 2-ketopentanoate (wild type enzyme, in 100 mM potassium phosphate buffer (pH 6.0), at 30°C); Pseudomonas putida [Yep 2009]
- 11 s-1 for 2-oxo-4-methylpentanoic acid (pH 6.0, 30°C, wild-type enzyme); Pseudomonas putida [Siegert 2005]
- 11 s-1 for 4-methyl-2-oxopentanoate (wild type enzyme, at pH 6.0 and 30°C); Pseudomonas putida [Andrews 2016]
- 110 s-1 for benzylformate (mutant enzyme T377L, in 100 mM potassium phosphate buffer (pH 6.0), at 30°C); Pseudomonas putida [Yep 2009]
- 12 s-1 for 3-methyl-2-oxobutanoate (mutant enzyme T377L/A460Y, at pH 6.0 and 30°C); Pseudomonas putida [Andrews 2016]
- 123 s-1 for benzoylformate (pH 6.0, 30°C, mutant enzyme F464I); Pseudomonas putida [Siegert 2005]
- 132 s-1 for benzoylformate (mutant enzyme S26L, in 100 mM potassium phosphate buffer (pH 6.0), at 30°C); Pseudomonas putida [Yep 2008]
- 132 s-1 for phenylglyoxylate (pH and temperature not specified in the publication, mutant S26L); Pseudomonas putida [Andrews 2013]
- 1349 s-1 for benzoylformate (pH 6.0, 30°C, wild-type enzyme); Pseudomonas putida [Siegert 2005]
- 14 s-1 for benzoylformate (mutant enzyme H70L, in 100 mM potassium phosphate buffer (pH 6.0), at 30°C); Pseudomonas putida [Yep 2008]
- 14 s-1 for phenylglyoxylate (pH and temperature not specified in the publication, mutant H70L); Pseudomonas putida [Andrews 2013]
- 15 s-1 for benzoylformate (mutant enzyme S26A, in 100 mM potassium phosphate buffer (pH 6.0), at 30°C); Pseudomonas putida [Yep 2008]
- 15 s-1 for benzoylformate (mutant enzyme T377L/A460Y, at pH 6.0 and 30°C); Pseudomonas putida [Andrews 2016]
- 15 s-1 for phenylglyoxylate (pH and temperature not specified in the publication, mutant S26A); Pseudomonas putida [Andrews 2013]
- 16 s-1 for 3-methyl-2-oxopentanoate (mutant enzyme T377L/A460Y, at pH 6.0 and 30°C); Pseudomonas putida [Andrews 2016]
- 17 s-1 for benzoylformate (mutant enzyme H281W, in 100 mM potassium phosphate buffer (pH 6.0), at 30°C); Pseudomonas putida [Yep 2008]
- 17.3 s-1 for 2-oxobutanoic acid (pH 6.0, 30°C, wild-type enzyme); Pseudomonas putida [Siegert 2005]
- 18.8 s-1 for 2-oxobutanoic acid (pH 6.0, 30°C, mutant enzyme A460I); Pseudomonas putida [Siegert 2005]
- 19 s-1 for benzoylformate (mutant enzyme H281N in 100 mM potassium phosphate buffer (pH 6.0), at 30°C); Pseudomonas putida [Yep 2008]
- 2 s-1 for benzoylformate (mutant enzyme H281T, in 100 mM potassium phosphate buffer (pH 6.0), at 30°C); Pseudomonas putida [Yep 2008]
- 2 s-1 for phenylpyruvate (mutant enzyme T377L/A460Y, at pH 6.0 and 30°C); Pseudomonas putida [Andrews 2016]
- 2 s-1 for pyruvate (mutant enzyme T377L, in 100 mM potassium phosphate buffer (pH 6.0), at 30°C); Pseudomonas putida [Yep 2009]
- 2.1 s-1 for benzoylformate (mutant enzyme H281A, in 100 mM potassium phosphate buffer (pH 6.0), at 30°C); Pseudomonas putida [Yep 2008]
- 2.1 s-1 for phenylglyoxylate (pH and temperature not specified in the publication, mutant H281A); Pseudomonas putida [Andrews 2013]
- 2.7 s-1 for 4-methyl-2-oxopentanoate (mutant enzyme T377L/A460Y, at pH 6.0 and 30°C); Pseudomonas putida [Andrews 2016]
- 20 s-1 for 2-Oxohexanoate (wild type enzyme, at pH 6.0 and 30°C); Mycolicibacterium smegmatis [Andrews 2015]
- 20 s-1 for 4-methylthio-2-oxobutanoate (wild type enzyme, at pH 6.0 and 30°C); Mycolicibacterium smegmatis [Andrews 2015]
- 21 s-1 for 2-oxohexanoic acid (pH 6.0, 30°C, wild-type enzyme); Pseudomonas putida [Siegert 2005]
- 21 s-1 for benzoylformate (pH 6.0, 30°C, mutant enzyme A460I/F464I); Pseudomonas putida [Siegert 2005]
- 222 s-1 for benzoylformate (wild type enzyme at pH 6.0 and 35°C); Pseudomonas stutzeri [Saehuan 2007]
- 241 s-1 for benzoylformate (pH 7.0, wild-type enzyme); Pseudomonas putida [Polovnikova 2003]
- 25 s-1 for benzylformate (mutant enzyme T377L/A460Y, in 100 mM potassium phosphate buffer (pH 6.0), at 30°C); Pseudomonas putida [Yep 2009]
- 26 s-1 for benzoylformate (mutant enzyme S26M, in 100 mM potassium phosphate buffer (pH 6.0), at 30°C); Pseudomonas putida [Yep 2008]
- 26 s-1 for phenylglyoxylate (pH and temperature not specified in the publication, mutant S26M); Pseudomonas putida [Andrews 2013]
- 284 s-1 for benzoylformate (recombinant, his-tagged enzyme at pH 6.0 and 35°C); Pseudomonas stutzeri [Saehuan 2007]
- 3.3 s-1 for 2-ketopentanoate (mutant enzyme T377L, in 100 mM potassium phosphate buffer (pH 6.0), at 30°C); Pseudomonas putida [Yep 2009]
- 3.6 s-1 for pyruvate (mutant enzyme T377L/A460Y, in 100 mM potassium phosphate buffer (pH 6.0), at 30°C); Pseudomonas putida [Yep 2009]
- 320 s-1 for benzoylformate (wild type enzyme, at pH 6.0 and 30°C); Pseudomonas putida [Andrews 2016]
- 320 s-1 for benzoylformate (wild type enzyme, in 100 mM potassium phosphate buffer (pH 6.0), at 30°C); Pseudomonas putida [Yep 2008]
- 320 s-1 for benzylformate (wild type enzyme, in 100 mM potassium phosphate buffer (pH 6.0), at 30°C); Pseudomonas putida [Yep 2009]
- 320 s-1 for phenylglyoxylate (pH and temperature not specified in the publication, wild-type enzyme); Pseudomonas putida [Andrews 2013]
- 38 s-1 for 2-oxo-4-methylpentanoic acid (pH 6.0, 30°C, mutant enzyme A460I); Pseudomonas putida [Siegert 2005]
- 4 s-1 for 2-ketobutanoate (wild type enzyme, in 100 mM potassium phosphate buffer (pH 6.0), at 30°C); Pseudomonas putida [Yep 2009]
- 4.1 s-1 for 2-Oxohexanoate (wild type enzyme, at pH 6.0 and 30°C); Pseudomonas putida [Andrews 2016]
- 4.4 s-1 for 2-ketohexanoate (mutant enzyme A460Y, in 100 mM potassium phosphate buffer (pH 6.0), at 30°C); Pseudomonas putida [Yep 2009]
- 4.45 s-1 for benzoylformate (pH 7.0, mutant enzyme S26A); Pseudomonas putida [Polovnikova 2003]
- 4.5 s-1 for 4-methylthio-2-oxobutanoate (wild type enzyme, at pH 6.0 and 30°C); Pseudomonas putida [Andrews 2016]
- 4.5 s-1 for benzoylformate (mutant enzyme H70F, in 100 mM potassium phosphate buffer (pH 6.0), at 30°C); Pseudomonas putida [Yep 2008]
- 4.5 s-1 for phenylglyoxylate (pH and temperature not specified in the publication, mutant H70F); Pseudomonas putida [Andrews 2013]
- 4.6 s-1 for 4-methylthio-2-oxobutanoate (mutant enzyme T377L/A460Y, at pH 6.0 and 30°C); Pseudomonas putida [Andrews 2016]
- 4.6 s-1 for benzoylformate (mutant enzyme I466A, at pH 6.0 and 30°C); Mycolicibacterium smegmatis [Andrews 2015]
- 40.6 s-1 for 2-oxopentanoic acid (pH 6.0, 30°C, mutant enzyme A460I); Pseudomonas putida [Siegert 2005]
- 42 s-1 for benzoylformate (mutant enzyme H70T, in 100 mM potassium phosphate buffer (pH 6.0), at 30°C); Pseudomonas putida [Yep 2008]
- 426 s-1 for benzoylformate (at 30°C, in 50 mM potassium phosphate buffer, pH 6.5); Pseudomonas putida [Bruning 2009]
- 44.3 s-1 for 2-oxopentanoic acid (pH 6.0, 30°C, wild-type enzyme); Pseudomonas putida [Siegert 2005]
- 5.1 s-1 for benzoylformate (wild type enzyme, at pH 6.0 and 30°C); Mycolicibacterium smegmatis [Andrews 2015]
- 5.3 s-1 for 2-ketohexanoate (wild type enzyme, in 100 mM potassium phosphate buffer (pH 6.0), at 30°C); Pseudomonas putida [Yep 2009]
- 5.6 s-1 for benzoylformate (mutant enzyme H70S, in 100 mM potassium phosphate buffer (pH 6.0), at 30°C); Pseudomonas putida [Yep 2008]
- 5.8 s-1 for 2-ketobutanoate (mutant enzyme T377L/A460Y, in 100 mM potassium phosphate buffer (pH 6.0), at 30°C); Pseudomonas putida [Yep 2009]
- 5.9 s-1 for 2-Oxohexanoate (mutant enzyme T377L/A460Y, at pH 6.0 and 30°C); Pseudomonas putida [Andrews 2016]
- 6 s-1 for 2-ketobutanoate (mutant enzyme A460Y, in 100 mM potassium phosphate buffer (pH 6.0), at 30°C); Pseudomonas putida [Yep 2009]
- 6 s-1 for 2-oxobutanoate (mutant enzyme T377L/A460Y, at pH 6.0 and 30°C); Pseudomonas putida [Andrews 2016]
- 6 s-1 for 2-oxopentanoate (wild type enzyme, at pH 6.0 and 30°C); Pseudomonas putida [Andrews 2016]
- 6.2 s-1 for 2-ketopentanoate (mutant enzyme A460Y, in 100 mM potassium phosphate buffer (pH 6.0), at 30°C); Pseudomonas putida [Yep 2009]
- 6.9 s-1 for benzoylformate (mutant enzyme H281Y, in 100 mM potassium phosphate buffer (pH 6.0), at 30°C); Pseudomonas putida [Yep 2008]
- 6.9 s-1 for phenylglyoxylate (pH and temperature not specified in the publication, mutant H281Y); Pseudomonas putida [Andrews 2013]
- 62 s-1 for benzoylformate (pH 6.0, 30°C, mutant enzyme A460I); Pseudomonas putida [Siegert 2005]
- 65 s-1 for benzoylformate (mutant enzyme H281F, in 100 mM potassium phosphate buffer (pH 6.0), at 30°C); Pseudomonas putida [Yep 2008]
- 65 s-1 for phenylglyoxylate (pH and temperature not specified in the publication, mutant H281F); Pseudomonas putida [Andrews 2013]
- 7.5 s-1 for 2-ketobutanoate (mutant enzyme T377L, in 100 mM potassium phosphate buffer (pH 6.0), at 30°C); Pseudomonas putida [Yep 2009]
- 7.5 s-1 for 2-oxobutanoate (wild type enzyme, at pH 6.0 and 30°C); Pseudomonas putida [Andrews 2016]
- 71.8 s-1 for 2-oxohexanoic acid (pH 6.0, 30°C, mutant enzyme A460I); Pseudomonas putida [Siegert 2005]
- 8.6 s-1 for 2-oxo-4-methylhexanoic acid (pH 6.0, 30°C, wild-type enzyme); Pseudomonas putida [Siegert 2005]
- 8.6 s-1 for benzoylformate (mutant enzyme H281Q, in 100 mM potassium phosphate buffer (pH 6.0), at 30°C); Pseudomonas putida [Yep 2008]
- 9.8 s-1 for 2-oxo-4-methylhexanoic acid (pH 6.0, 30°C, mutant enzyme A460I); Pseudomonas putida [Siegert 2005]
- 94 s-1 for benzoylformate (mutant enzyme S26T, in 100 mM potassium phosphate buffer (pH 6.0), at 30°C); Pseudomonas putida [Yep 2008]

kcat/KM:
- 0.012 mM-1 s-1 for pyruvate (wild type enzyme, in 100 mM potassium phosphate buffer (pH 6.0), at 30°C); Pseudomonas putida [Yep 2009]
- 0.065 mM-1 s-1 for pyruvate (mutant enzyme A460Y, in 100 mM potassium phosphate buffer (pH 6.0), at 30°C); Pseudomonas putida [Yep 2009]
- 0.1 mM-1 s-1 for phenylpyruvate (wild type enzyme, at pH 6.0 and 30°C); Pseudomonas putida [Andrews 2016]
- 0.22 mM-1 s-1 for benzoylformate (wild type enzyme, at pH 6.0 and 30°C); Mycolicibacterium smegmatis [Andrews 2015]
- 0.3 mM-1 s-1 for benzoylformate (mutant enzyme I466A, at pH 6.0 and 30°C); Mycolicibacterium smegmatis [Andrews 2015]
- 0.3 mM-1 s-1 for phenylglyoxylate (pH and temperature not specified in the publication, mutant H70A); Pseudomonas putida [Andrews 2013]
- 0.42 mM-1 s-1 for pyruvate (mutant enzyme T377L, in 100 mM potassium phosphate buffer (pH 6.0), at 30°C); Pseudomonas putida [Yep 2009]
- 0.5 mM-1 s-1 for 2-ketobutanoate (wild type enzyme, in 100 mM potassium phosphate buffer (pH 6.0), at 30°C); Pseudomonas putida [Yep 2009]
- 0.5 mM-1 s-1 for 2-oxobutanoate (wild type enzyme, at pH 6.0 and 30°C); Pseudomonas putida [Andrews 2016]
- 0.86 mM-1 s-1 for 2-ketohexanoate (mutant enzyme T377L, in 100 mM potassium phosphate buffer (pH 6.0), at 30°C); Pseudomonas putida [Yep 2009]
- 0.94 mM-1 s-1 for 2-Oxohexanoate (wild type enzyme, at pH 6.0 and 30°C); Mycolicibacterium smegmatis [Andrews 2015]
- 0.95 mM-1 s-1 for 4-methylthio-2-oxobutanoate (wild type enzyme, at pH 6.0 and 30°C); Mycolicibacterium smegmatis [Andrews 2015]
- 1.1 mM-1 s-1 for 4-methyl-2-oxopentanoate (wild type enzyme, at pH 6.0 and 30°C); Pseudomonas putida [Andrews 2016]
- 1.3 mM-1 s-1 for 2-ketohexanoate (wild type enzyme, in 100 mM potassium phosphate buffer (pH 6.0), at 30°C); Pseudomonas putida [Yep 2009]
- 1.3 mM-1 s-1 for 2-Oxohexanoate (wild type enzyme, at pH 6.0 and 30°C); Pseudomonas putida [Andrews 2016]
- 1.6 mM-1 s-1 for 3-methyl-2-oxopentanoate (wild type enzyme, at pH 6.0 and 30°C); Pseudomonas putida [Andrews 2016]
- 1.7 mM-1 s-1 for 2-ketobutanoate (mutant enzyme T377L, in 100 mM potassium phosphate buffer (pH 6.0), at 30°C); Pseudomonas putida [Yep 2009]
- 1.7 mM-1 s-1 for phenylglyoxylate (pH and temperature not specified in the publication, mutant H281A); Pseudomonas putida [Andrews 2013]
- 1.8 mM-1 s-1 for 2-ketopentanoate (wild type enzyme, in 100 mM potassium phosphate buffer (pH 6.0), at 30°C); Pseudomonas putida [Yep 2009]
- 1.8 mM-1 s-1 for 2-oxopentanoate (wild type enzyme, at pH 6.0 and 30°C); Pseudomonas putida [Andrews 2016]
- 1.8 mM-1 s-1 for pyruvate (mutant enzyme T377L/A460Y, in 100 mM potassium phosphate buffer (pH 6.0), at 30°C); Pseudomonas putida [Yep 2009]
- 1.9 mM-1 s-1 for phenylglyoxylate (pH and temperature not specified in the publication, mutant S26A); Pseudomonas putida [Andrews 2013]
- 110 mM-1 s-1 for phenylglyoxylate (pH and temperature not specified in the publication, mutant S26L); Pseudomonas putida [Andrews 2013]
- 1180 mM-1 s-1 for benzoylformate (wild type enzyme, at pH 6.0 and 30°C); Pseudomonas putida [Andrews 2016]
- 1180 mM-1 s-1 for benzylformate (wild type enzyme, in 100 mM potassium phosphate buffer (pH 6.0), at 30°C); Pseudomonas putida [Yep 2009]
- 1180 mM-1 s-1 for phenylglyoxylate (pH and temperature not specified in the publication, wild-type enzyme); Pseudomonas putida [Andrews 2013]
- 120 mM-1 s-1 for phenylglyoxylate (pH and temperature not specified in the publication, mutant H281F); Pseudomonas putida [Andrews 2013]
- 13 mM-1 s-1 for 3-methyl-2-oxopentanoate (mutant enzyme T377L/A460Y, at pH 6.0 and 30°C); Pseudomonas putida [Andrews 2016]
- 14 mM-1 s-1 for 2-ketobutanoate (mutant enzyme T377L/A460Y, in 100 mM potassium phosphate buffer (pH 6.0), at 30°C); Pseudomonas putida [Yep 2009]
- 14 mM-1 s-1 for phenylglyoxylate (pH and temperature not specified in the publication, mutant H281Y); Pseudomonas putida [Andrews 2013]
- 15 mM-1 s-1 for 3-methyl-2-oxobutanoate (mutant enzyme T377L/A460Y, at pH 6.0 and 30°C); Pseudomonas putida [Andrews 2016]
- 16 mM-1 s-1 for 2-ketohexanoate (mutant enzyme A460Y, in 100 mM potassium phosphate buffer (pH 6.0), at 30°C); Pseudomonas putida [Yep 2009]
- 16 mM-1 s-1 for 2-oxobutanoate (mutant enzyme T377L/A460Y, at pH 6.0 and 30°C); Pseudomonas putida [Andrews 2016]
- 16 mM-1 s-1 for benzylformate (mutant enzyme T377L/A460Y, in 100 mM potassium phosphate buffer (pH 6.0), at 30°C); Pseudomonas putida [Yep 2009]
- 2.5 mM-1 s-1 for phenylpyruvate (mutant enzyme T377L/A460Y, at pH 6.0 and 30°C); Pseudomonas putida [Andrews 2016]
- 2.6 mM-1 s-1 for 3-methyl-2-oxobutanoate (wild type enzyme, at pH 6.0 and 30°C); Pseudomonas putida [Andrews 2016]
- 20 mM-1 s-1 for 4-methyl-2-oxopentanoate (mutant enzyme T377L/A460Y, at pH 6.0 and 30°C); Pseudomonas putida [Andrews 2016]
- 22 mM-1 s-1 for 2-ketopentanoate (mutant enzyme A460Y, in 100 mM potassium phosphate buffer (pH 6.0), at 30°C); Pseudomonas putida [Yep 2009]
- 244 mM-1 s-1 for benzylformate (mutant enzyme T377L, in 100 mM potassium phosphate buffer (pH 6.0), at 30°C); Pseudomonas putida [Yep 2009]
- 3 mM-1 s-1 for 2-ketopentanoate (mutant enzyme T377L, in 100 mM potassium phosphate buffer (pH 6.0), at 30°C); Pseudomonas putida [Yep 2009]
- 3.5 mM-1 s-1 for 4-methylthio-2-oxobutanoate (wild type enzyme, at pH 6.0 and 30°C); Pseudomonas putida [Andrews 2016]
- 32 mM-1 s-1 for phenylglyoxylate (pH and temperature not specified in the publication, mutant S26M); Pseudomonas putida [Andrews 2013]
- 33 mM-1 s-1 for 4-methylthio-2-oxobutanoate (mutant enzyme T377L/A460Y, at pH 6.0 and 30°C); Pseudomonas putida [Andrews 2016]
- 34 mM-1 s-1 for benzoylformate (mutant enzyme T377L/A460Y, at pH 6.0 and 30°C); Pseudomonas putida [Andrews 2016]
- 36 mM-1 s-1 for phenylglyoxylate (pH and temperature not specified in the publication, mutant H70L); Pseudomonas putida [Andrews 2013]
- 4.6 mM-1 s-1 for 2-ketobutanoate (mutant enzyme A460Y, in 100 mM potassium phosphate buffer (pH 6.0), at 30°C); Pseudomonas putida [Yep 2009]
- 42 mM-1 s-1 for 2-Oxohexanoate (mutant enzyme T377L/A460Y, at pH 6.0 and 30°C); Pseudomonas putida [Andrews 2016]
- 43 mM-1 s-1 for benzylformate (mutant enzyme A460Y, in 100 mM potassium phosphate buffer (pH 6.0), at 30°C); Pseudomonas putida [Yep 2009]
- 5.3 mM-1 s-1 for phenylglyoxylate (pH and temperature not specified in the publication, mutant H70F); Pseudomonas putida [Andrews 2013]
- 7.5 mM-1 s-1 for 2-oxopentanoate (mutant enzyme T377L/A460Y, at pH 6.0 and 30°C); Pseudomonas putida [Andrews 2016]
- 8 mM-1 s-1 for 2-ketohexanoate (mutant enzyme T377L/A460Y, in 100 mM potassium phosphate buffer (pH 6.0), at 30°C); Pseudomonas putida [Yep 2009]
- 8.1 mM-1 s-1 for 2-ketopentanoate (mutant enzyme T377L/A460Y, in 100 mM potassium phosphate buffer (pH 6.0), at 30°C); Pseudomonas putida [Yep 2009]

Specific activity:
- After 24 h of catalytic activity the immobilized biocatalyst Sepabeads EC-EA/BFD showed a remaining activity of 5% of its initial value.; Pseudomonas putida [Hilterhaus 2008]
- Stability of Sepabeads EC-EA/BFD is determined by repetitive batch experiments while carrying out the synthesis of 2-hydroxy-1-phenylpropanone. The reaction of benzaldehyde and acetaldehyde is carried out at 30°C and after each batch is washed. The decrease of the initial reaction rate is followed for six batches. The newly prepared biocatalyst (enzyme loading 320 mg/g) shows an initial reaction rate of 130 U/g carrier with respect to the C-C-coupling reaction, whereby the rate decreases down to 10% (13 U/g) in the sixth batch.; Pseudomonas putida [Hilterhaus 2008]
- specific activity of around 62 U/g dry carrier. The activity is determined for the reaction of acetaldehyde (500 mM) and benzaldehyde (50 mM) at pH 8.0; Pseudomonas putida [Hilterhaus 2008]
- 11 µmol/min/mg (activity of free BFD); Pseudomonas putida [Hilterhaus 2008]
- 138 µmol/min/mg; Pseudomonas putida [Hasson 1995]
- 16.8 µmol/min/mg; Pseudomonas putida [Wilcocks 1992]
- 193 µmol/min/mg; Pseudomonas putida [Reynolds 1988]

Function:
- the first step in catalysis by all ThDP-dependent enzymes is the deprotonation of the C2 carbon by the 4'-imino group to form the ylide. Both active sites contain two histidine residues in the catalytic dimer, three ionizable residues in the active site of the enzyme are Ser26, His70 and His281. His281 is the donor for the protonation of the enamine intermediate, Ser26 forms a hydrogen bond with the carboxylate of the substrate; Pseudomonas putida [Andrews 2013]
- metabolism (penultimate enzyme in the mandelate pathway, that catalyzes the non-oxidative decarboxylation of benzoylformate to yield carbon dioxide and benzaldehyde); Pseudomonas putida [Andrews 2013]
- physiological function (the enzyme enables the organism to utilize R-mandelate as their sole carbon source); Pseudomonas putida [Andrews 2013]
- physiological function (the enzyme functions in decarboxylation of benzoylformate to benzaldehyde in the mandalate pathway); Pseudomonas putida [Tural 2013]

Source tissue:
- cell culture; Pseudomonas putida [Hilterhaus 2008]
- culture condition:benzoylformate-grown cell (no activity with benzoate or glucose as growth substrate); Rhodotorula graminis [Durham 1984]
- culture condition:D-mandelate-grown cell; Acinetobacter calcoaceticus [Vakeria 1984]
- culture condition:D-mandelate-grown cell (no activity with benzoate or glucose as growth substrate); Rhodotorula graminis [Durham 1984]
- culture condition:D-phenylglycine-grown cell (high activity, no activity with succinate as growth substrate); Pseudomonas putida [Van den Tweel 1986]
- culture condition:DL-mandelate-grown cell (no activity with benzoate or glucose as growth substrate); Rhodotorula graminis [Durham 1984]
- culture condition:L-mandelate-grown cell (no activity with benzoate or glucose as growth substrate); Rhodotorula graminis [Durham 1984]
- culture condition:L-phenylglycine-grown cell (high activity, no activity with succinate as growth substrate); Pseudomonas putida [Van den Tweel 1986]
- culture condition:mandelate-grown cell (no actiity with succinate as growth substrate); Pseudomonas putida [Hegeman 1976]
- culture condition:mandelate-grown cell (no activity with glucose as growth substrate); Neurospora crassa [Ramakrishna Rao 1977]
- culture condition:phenylglyoxylate-grown cell; Acinetobacter calcoaceticus [Vakeria 1984]

Variants:
- biotransformation using recycled resting Escherichia coli cells expressing the enzyme, the product yield is above 42% after four repeated cycles; Pseudomonas putida [Pan 2013]
- covalent immobilization and stabilization of benzoylformate decarboxylase from Pseudomonas putida on magnetic nanoparticles by a three-step immobilization/stabilization procedure at pH 8.0, 20°C, method development and evaluation, overview. The maximum enzyme loading is found to be 5.2 mg/g support in 3.5 mg/ml initial enzyme concentration at ionic strength of 1.25 M MgSO4. The covalently-bound enzyme is characterized in terms of its activity and stability for the formation of (S)-2-hydroxypropiophenone. The immobilized biocatalyst retains 95% of its original activity after five reaction cycles; Pseudomonas putida [Tural 2014]
- immobilization of the purified recombinant His-tagged enzyme on magnetic nanoparticles, microspheres, nanospheres and ferrofluids, for enantioselective synthesis of (S)-2-hydroxyketones. Its stereoselectivity is highly dependent on the structure of the substrate aldehydes. Adsorption capacity of the Cu+2 charged magnetic solid support for His-tagged BFD is determined by standard BSA assay as 43.6 mg enzyme/g magnetic solid support; Pseudomonas putida [Tural 2013]
- site-saturation mutagenesis is used to evolve stereoselective enzymes as catalysts for synthetic organic chemistry; Pseudomonas putida [Andrews 2013]
- A460G (mutant exhibits a higher Km value compared to the wild type enzyme); Pseudomonas putida [Gocke 2008]
- A460I (activity with pyruvate is higher than wild-type activity, activity with 2-oxobutanoic acid is 2.3fold higher than wild-type activity, activity with 2-oxopentanoic acid is 1.1fold lower than wild-type activity, activity with 2-oxohexanoic acid is 3.3fold higher than wild-type activity, activity with 3-methyl-2-oxobutanoic acid is 1.3fold higher than wild-type activity, activity with 3-methyl-2-oxopentanoic acid is 1.1fold lower than wild-type activity, activity with 2-oxo-4-methylpentanoic acid is 1.3fold higher than wild-type activity, activity with 4,4-dimethyl-2-oxopentanoic acid is identical to wild-type activity, activity with 2-oxo-4-methylhexanoic acid is 2.2fold higher than wild-type activity, activity with benzoylformate is 22.5fold lower than wild-type activity, activity with 2-oxo-3-phenylpropanoic acid is identical to wild-type activity, activity with 2-oxo-4-phenylbutanoic acid is 1.8fold higher than wild-type activity, activity with 2-oxo-5-phenylpentanoic acid is identical to wild-type activity. The ratio of turnover number to KM-value for 2-oxo-4-methylpentanoic acid is 10fold higher than the wild-type value, the ratio of turnover number to KM-value for 2-oxo-4-methylhexanoic acid is 1.13fold higher than the wild-type value, the ratio of turnover number to KM-value for benzoylformate is 5.4fold lower than the wild-type value, the ratio of turnover number to KM-value for 2-oxohexanoic acid is 14.1fold higher than the wild-type value, the ratio of turnover number to KM-value for 2-oxopentanoic acid is 4.6fold higher than the wild-type value. Mutation has no effect on the range of products obtained by carboligation of acetaldehyde and benzaldehyde, the yield of the product 2-hydroxypropiophenone an decreases about 3fold and the enantioselectivity of acetoin and 2-hydroxypropiophenone is altered); Pseudomonas putida [Siegert 2005]
- A460I (for this variant the highest amounts of (S)-2-hydroxypropiophenone-product can be detected at low benzaldehyde concentrations and slightly acidic conditions at pH 6.5); Pseudomonas putida [Berheide 2010]
- A460I (site-directed mutagenesis, the mutant enzymes is an excellent 2-ketohexanoate decarboxylase); Pseudomonas putida [Andrews 2013]
- A460I (strongly decreased activity); Pseudomonas putida [Knoll 2006]
- A460I (the mutant exhibits an increased (R)-2-hydroxypropiophenone selectivity); Pseudomonas putida [Kara 2011]
- A460I/F464I (activity with pyruvate is higher than wild-type activity, activity with 2-oxobutanoic acid is 1.8fold lower than wild-type activity, activity with 2-oxopentanoic acid is 9.2fold lower than wild-type value, activity with 2-oxohexanoic acid is 3.3fold lower than wild-type activity, activity with 3-methyl-2-oxobutanoic acid is 1.5fold lower than wild-type activity, activity with 3-methyl-2-oxopentanoic acid is 1.2fold lower than wild-type activity, activity with 2-oxo-4-methylpentanoic acid is 1.5fold lower than wild-type activity, activity with 4,4-dimethyl-2-oxopentanoic acid is 10fold lower than wild-type activity, activity with 2-oxo-4-methylhexanoic acid is 1.1fold lower than wild-type activity, activity with benzoylformate is 64.3fold lower than wild-type activity, no activity with 2-oxo-3-phenylpropanoic acid, activity with 2-oxo-4-phenylbutanoic acid is 1.3fold lower than wild-type activity, activity with 2-oxo-5-phenylpentanoic acid is fold higher than wild-type activity. the ratio of turnover number to KM-value for benzoylformate is 88.7fold lower than the wild-type value); Pseudomonas putida [Siegert 2005]
- A460I/F464I (for this variant the highest amounts of (S)-2-hydroxypropiophenone-product can be detected at low benzaldehyde concentrations and slightly acidic conditions at pH 6.5); Pseudomonas putida [Berheide 2010]
- A460I/F464I (strongly decreased activity); Pseudomonas putida [Knoll 2006]
- A460I/F464I (the mutant exhibits an increased (R)-2-hydroxypropiophenone selectivity); Pseudomonas putida [Kara 2011]

References:
[Reynolds 1988] Reynolds, L.J.; Garcia, G.A.; Kozarich, J.W.; Kenyon, G.L. Differential reactivity in the processing of [p-(halomethyl)benzoyl]formates by benzoylformate decarboxylase, a thiamin pyrophosphate dependent enzyme (1988), Biochemistry, 27, 5530-5538.
[Van den Tweel 1986] Van den Tweel, W.J.J.; Smits, J.P.; de Bont, J.A.M. Microbial metabolism of D- and L-phenylglycine by Pseudomonas putida LW-4 (1986), Arch. Microbiol., 144, 169-174.
[Durham 1984] Durham, D.R. Initial reactions involved in the dissimilation of mandelate by Rhodotorula graminis (1984), J. Bacteriol., 160, 778-780.
[Ramakrishna Rao 1977] Ramakrishna Rao, D.N.; Vaidyanathan, C.S. Metabolism of mandelic acid by Neurospora crassa (1977), Can. J. Microbiol., 23, 1496-1499.
[Wilcocks 1992] Wilcocks, R.; Ward, O.P.; Collins, S.; Dewdney, N.J.; Hong, Y.; Prosen, E. Acyloin formation by benzoylformate decarboxylase from Pseudomonas putida (1992), Appl. Environ. Microbiol., 58, 1699-1704.
[Hasson 1995] Hasson, M.S.; Muscate, A.; Henehan, G.T.M.; Guidinger, P.F.; Petsko, G.A.; Ringe, D.; Kenyon, G.L. Purification and crystallization of benzoylformate decarboxylase (1995), Protein Sci., 4, 955-959.
[Vakeria 1984] Vakeria, D.; Vivian, A.; Fewson, C.A. Isolation, characterization and mapping of mandelate pathway mutants of Acinetobacter calcoaceticus (1984), J. Gen. Microbiol., 130, 2893-2903.
[Hegeman 1976] Hegeman, G.D.; Root, R. The effect of a non-metabolizable analog on mandelate catabolism in Pseudomonas putida (1976), Arch. Microbiol., 110, 19-25.
[Polovnikova 2003] Polovnikova, E.S.; McLeish, M.J.; Sergienko, E.A.; Burgner, J.T.; Anderson, N.L.; Bera, A.K.; Jordan, F.; Kenyon, G.L.; Hasson, M.S. Structural and kinetic analysis of catalysis by a thiamin diphosphate-dependent enzyme, benzoylformate decarboxylase (2003), Biochemistry, 42, 1820-1830.
[Iding 2000] Iding, H.; Dünnwald, T.; Greiner, L.; Liese, A.; Müller, M.; et al. Benzoylformate decarboxylase from Pseudomonas putida as stable catalyst for the synthesis of chiral 2-hydroxy ketones (2000), Chem. Eur. J., 6, 1483-1495.
[Siegert 2005] Siegert, P.; McLeish, M.J.; Baumann, M.; Iding, H.; Kneen, M.M.; Kenyon, G.L.; Pohl, M. Exchanging the substrate specificities of pyruvate decarboxylase from Zymomonas mobilis and benzoylformate decarboxylase from Pseudomonas putida (2005), Protein Eng. Des. Sel., 18, 345-357.
[Saehuan 2007] Saehuan, C.; Rojanarata, T.; Wiyakrutta, S.; McLeish, M.J.; Meevootisom, V. Isolation and characterization of a benzoylformate decarboxylase and a NAD+/NADP+-dependent benzaldehyde dehydrogenase involved in D-phenylglycine metabolism in Pseudomonas stutzeri ST-201 (2007), Biochim. Biophys. Acta, 1770, 1585-1592.
[Knoll 2006] Knoll, M.; Mueller, M.; Pleiss, J.; Pohl, M. Factors mediating activity, selectivity, and substrate specificity for the thiamin diphosphate-dependent enzymes benzaldehyde lyase and benzoylformate decarboxylase (2006), Chembiochem, 7, 1928-1934.
[Hilterhaus 2008] Hilterhaus, L.; Minow, B.; Mueller, J.; Berheide, M.; Quitmann, H.; Katzer, M.; Thum, O.; Antranikian, G.; Zeng, A.P.; Liese, A. Practical application of different enzymes immobilized on sepabeads (2008), Bioprocess Biosyst. Eng., 31, 163-171.
[Gocke 2008] Gocke, D.; Walter, L.; Gauchenova, E.; Kolter, G.; Knoll, M.; Berthold, C.L.; Schneider, G.; Pleiss, J.; Mueller, M.; Pohl, M. Rational protein design of ThDP-dependent enzymes-engineering stereoselectivity (2008), ChemBioChem, 9, 406-412.
[Yep 2008] Yep, A.; Kenyon, G.L.; McLeish, M.J. Saturation mutagenesis of putative catalytic residues of benzoylformate decarboxylase provides a challenge to the accepted mechanism (2008), Proc. Natl. Acad. Sci. USA, 105, 5733-5738.
[Bruning 2009] Bruning, M.; Berheide, M.; Meyer, D.; Golbik, R.; Bartunik, H.; Liese, A.; Tittmann, K. Structural and kinetic studies on native intermediates and an intermediate analogue in benzoylformate decarboxylase reveal a least motion mechanism with an unprecedented short-lived predecarboxylation intermediate (2009), Biochemistry, 48, 3258-3268.
[Yep 2009] Yep, A.; McLeish, M.J. Engineering the substrate binding site of benzoylformate decarboxylase (2009), Biochemistry, 48, 8387-8395.
[Berheide 2010] Berheide, M.; Peper, S.; Kara, S.; Long, W.S.; Schenkel, S.; Pohl, M.; Niemeyer, B.; Liese, A. Influence of the hydrostatic pressure and pH on the asymmetric 2-hydroxyketone formation catalyzed by Pseudomonas putida benzoylformate decarboxylase and variants thereof (2010), Biotechnol. Bioeng., 106, 18-26.
[Peper 2011] Peper, S.; Kara, S.; Long, W.S.; Liese, A.; Niemeyer, B. Immobilization and characterization of benzoylformate decarboxylase from Pseudomonas putida on spherical silica carrier (2011), Bioprocess Biosyst. Eng., 34, 671-680.
[Kara 2011] Kara, S.; Long, W.S.; Berheide, M.; Peper, S.; Niemeyer, B.; Liese, A. Influence of reaction conditions on the enantioselectivity of biocatalyzed C-C bond formations under high pressure conditions (2011), J. Biotechnol., 152, 87-92.
[Pan 2013] Pan, X.X.; Li, J.J.; Wang, M.G.; He, W.S.; Jia, C.S.; Zhang, X.M.; Feng, B.; Li, D.L.; Zeng, Z. Oxidative decarboxylation of mandelic acid derivative by recombinant Escherichia coli: a novel method of ethyl vanillin synthesis (2013), Biotechnol. Lett., 35, 921-927.
[Tural 2013] Tural, B.; Tural, S.; Demir, A.S. Carboligation reactions mediated by benzoylformate decarboxylase immobilized on a magnetic solid support (2013), Chirality, 25, 415-421.
[Andrews 2013] Andrews, F.H.; McLeish, M.J. Using site-saturation mutagenesis to explore mechanism and substrate specificity in thiamin diphosphate-dependent enzymes (2013), FEBS J., 280, 6395-6411.
[Tural 2014] Tural, B.; Tarhan, T.; Tural, S. Covalent immobilization of benzoylformate decarboxylase from Pseudomonas putida on magnetic epoxy support and its carboligation reactivity (2014), J. Mol. Catal. B, 102, 188-194.
[Andrews 2015] Andrews, F.H.; Horton, J.D.; Shin, D.; Yoon, H.J.; Logsdon, M.G.; Malik, A.M.; Rogers, M.P.; Kneen, M.M.; Suh, S.W.; McLeish, M.J. The kinetic characterization and X-ray structure of a putative benzoylformate decarboxylase from M. smegmatis highlights the difficulties in the functional annotation of ThDP-dependent enzymes (2015), Biochim. Biophys. Acta, 1854, 1001-1009 .
[Berheide 2015] Berheide, M.; Kara, S.; Liese, A. Reversibility of asymmetric catalyzed C-C bond formation by benzoylformate decarboxylase (2015), Catal. Sci. Technol., 5, 2418-2426 .
[Andrews 2016] Andrews, F.; Wechsler, C.; Rogers, M.; Meyer, D.; Tittmann, K.; McLeish, M. Mechanistic and structural insight to an evolved benzoylformate decarboxylase with enhanced pyruvate decarboxylase activity (2016), Catalysts, 6, 190 .